Reaction: (3R)-3-Hydroxypalmitoyl-[acyl-carrier protein] <-> H2O + 2-Hexadecenoyl-[acyl-carrier protein] (SABIO-RK)